Organism: Arabidopsis thaliana

Receptors in cell-cell communication lists:
AT1G72180: listed by PlantPhoneDB; from literature
NTL9 (Protein NTM1-like 9): listed by PlantPhoneDB; from IntAct
XIP1: listed by PlantPhoneDB; from literature

Ligand: AT1G16950